Reaction: S-adenosyl-L-homocysteine + methoxyfuraneol (enol form) + H(+) = S-adenosyl-L-methionine + furaneol (enol form)
Mass and charge balanced.
Compounds:
- S-adenosyl-L-homocysteine (MNXM1102167; chebi:57856), C14H20N6O5S, charge 0, SMILES NC1=NC=NC2=C1N=CN2[C@@H]1O[C@H](CSCC[C@H]([NH3+])C(=O)[O-])[C@@H](O)[C@H]1O
- methoxyfuraneol (enol form) (MNXM12248; seedM:cpd22608), C7H10O3, charge 0, SMILES COC1=C(C)OC(C)C1=O
- H(+) (MNXM1; mnx:PROTON), H, charge 1, SMILES [H+]
- S-adenosyl-L-methionine (MNXM1363767; chebi:59789), C15H23N6O5S, charge 1, SMILES C[S+](CC[C@H]([NH3+])C(=O)[O-])C[C@H]1O[C@@H](N2C=NC3=C2N=CN=C3N)[C@H](O)[C@@H]1O
- furaneol (enol form) (MNXM727074; seedM:cpd22606), C6H8O3, charge 0, SMILES CC1OC(C)C(=O)C1=O

The same reaction in each source database:
- MetaCyc: S-adenosyl-L-methionine + furaneol (enol form) => H+ + mesifurane (enol form) + S-adenosyl-L-homocysteine
- ModelSEED: S-Adenosyl-L-methionine + furaneol (enol form) = S-Adenosyl-homocysteine + H+ + methoxyfuraneol (enol form)

Names: RXN-9574.c
EC numbers: 2.1.1; 2.1.1.-
Source identifiers: MetaCyc RXN-9574, ModelSEED rxn25674
MetaNetX MNXR122874
